MNXR110043: 3-galactosyl-N-acetylglucosaminide 4-alpha-L-fucosyltransferase

Reaction: GDP + BLeb glycolipid = alpha-D-Galp-(1->3)-[alpha-L-Fucp-(1->2)]-beta-D-Galp-(1->3)-beta-D-GlcpNAc-(1->3)-beta-D-Galp-(1->4)-beta-D-Glcp-(1->1')-Cer + GDP-L-fucose
Not balanced or not checked.
Compounds:
- GDP (MNXM1103287; keggG:G10620)
- BLeb glycolipid (MNXM13372; keggG:G00040)
- alpha-D-Galp-(1->3)-[alpha-L-Fucp-(1->2)]-beta-D-Galp-(1->3)-beta-D-GlcpNAc-(1->3)-beta-D-Galp-(1->4)-beta-D-Glcp-(1->1')-Cer (MNXM4447; chebi:28287), C57H99N2O32*, charge 0, SMILES [*]C(=O)N[C@@H](CO[C@@H]1O[C@H](CO)[C@@H](O[C@@H]2O[C@H](CO)[C@H](O)[C@H](O[C@@H]3O[C@H](CO)[C@@H](O)[C@H](O[C@@H]4O[C@H](CO)[C@H](O)[C@H](O[C@H]5O[C@H](CO)[C@H](O)[C@H](O)[C@H]5O)[C@H]4O[C@@H]4O[C@@H](C)[C@@H](O)[C@@H](O)[C@@H]4O)[C@H]3NC(C)=O)[C@H]2O)[C@H](O)[C@H]1O)[C@H](O)/C=C/CCCCCCCCCCCCC
- GDP-L-fucose (MNXM731357; keggG:G10615)
EC numbers: 2.4.1.65 (3-galactosyl-N-acetylglucosaminide 4-alpha-L-fucosyltransferase)

The same reaction in each source database:
- KEGG R06164: GDP-L-fucose + Type IB glycolipid <=> GDP + BLeb glycolipid
